SBML model, repository sybila/biodivine-boolean-models: Signaling in Macrophage Activation (part 3 of 4)

Publication: PMID 18433497

BACKGROUND: The complex yet flexible cellular response to pathogens is orchestrated by the interaction of multiple signalling and metabolic pathways. The molecular regulation of this response has been studied in great detail but comprehensive and unambiguous diagrams describing these events are generally unavailable. Four key signalling cascades triggered early-on in the innate immune response are the toll-like receptor, interferon, NF-kappaB and apoptotic pathways, which co-operate to defend cells against a given pathogen. However, these pathways are commonly viewed as separate entities rather than an integrated network of molecular interactions. RESULTS: Here we describe the construction of a logically represented pathway diagram which attempts to integrate these four pathways central to innate immunity using a modified version of the Edinburgh Pathway Notation. The pathway map is available in a number of electronic formats and editing is supported by yEd graph editor software. CONCLUSION: The map presents a powerful visual aid for interpreting the available pathway interaction knowledge and underscores the valuable contribution well constructed pathway diagrams make to communicating large amounts of molecular interaction data. Furthermore, we discuss issues with the limitations and scalability of pathways presented in this fashion, explore options for automated layout of large pathway networks and demonstrate how such maps can aid the interpretation of functional studies.

- SOD2gene [cytosol]: symbol S_282; initial 0; levels 0-1. Uniport ID: P04179
- BIRC3gene [cytosol]: symbol S_283; initial 0; levels 0-1. Uniprot ID: Q13489
- PTPN2 [cytosol]: symbol S_284; initial 0; levels 0-1. Uniprot ID: P17706
- TLR5_MYD88_IRAK1_IRAK4_TRAF6 [cytosol]: symbol S_285; initial 0; levels 0-1. Uniprot ID: O60602 Uniprot ID: Q99836 Uniprot ID: O43187 Uniprot ID: P51617 Uniprot ID: Q9NWZ3 Uniprot ID: Q9Y4K3
- NFKBIA [cytosol]: symbol S_286; initial 0; levels 0-1. Uniprot ID: P25963
- IFNGR2 [cytosol]: symbol S_287; initial 0; levels 0-1
- TLR3 [cytosol]: symbol S_288; initial 0; levels 0-1. Uniprot ID: O15455
- IRF3_IRF7nucleus [cytosol]: symbol S_289; initial 0; levels 0-1. Uniprot ID: Q14653 Uniprot ID: Q92985
- IRF3_IRF3cytoplasm [cytosol]: symbol S_290; initial 0; levels 0-1. Uniprot ID: Q14653
- Diacyl_Lipopeptides [cytosol]: symbol S_291; initial 0; levels 0-1. Uniprot ID: Q14185
- HTRA2cytoplasm [cytosol]: symbol S_292; initial 0; levels 0-1. Uniprot ID: O43464
- CASP3gene [cytosol]: symbol S_293; initial 0; levels 0-1
- RPS6KA5 [cytosol]: symbol S_295; initial 0; levels 0-1. Uniport ID: O75582
- CASP3nucleus [cytosol]: symbol S_296; initial 0; levels 0-1
- IRF3_IRF5nucleus [cytosol]: symbol S_297; initial 0; levels 0-1. Uniprot ID: Q14653 Uniprot ID: Q13568
- TNF_IKBKG_Complex [cytosol]: symbol S_298; initial 0; levels 0-1
- ENDOGmitochondria [cytosol]: symbol S_299; initial 0; levels 0-1. Uniprot ID: Q14249
- NFKB2p52_RELBcytoplasm [cytosol]: symbol S_300; initial 0; levels 0-1. Uniprot ID: Q00653 Uniprot ID: Q01201
- MAP3K14 [cytosol]: symbol S_301; initial 0; levels 0-1. Uniprot ID: Q99558
- APAF1_CYCS [cytosol]: symbol S_302; initial 0; levels 0-1. Uniprot ID: O14727 Uniprot ID: P99999
- TLR3_TICAM1_TICAM2 [cytosol]: symbol S_303; initial 0; levels 0-1. Uniprot ID: O15455 Uniprot ID: Q8IUC6 Uniprot ID: Q86XR7
- TNFRSF10Bgene [cytosol]: symbol S_305; initial 0; levels 0-1. Uniport ID: O14763
- IFIT1gene [cytosol]: symbol S_306; initial 0; levels 0-1. Uniprot ID: P09914
- IFNB1_IFNB1 [cytosol]: symbol S_307; initial 0; levels 0-1. Uniprot ID: P01574
- TRAF1gene [cytosol]: symbol S_308; initial 0; levels 0-1. Uniport iD: Q13077
- PKC [cytosol]: symbol S_309; initial 0; levels 0-1. The protein kinase c family consists of 15 isozymes in humans [49]. Protein Kinase C alpha Uniprot ID: P17252 Gene Name: PRKCA Gene ID:5578
- IFNAR1 [cytosol]: symbol S_310; initial 0; levels 0-1. Uniprot ID: P17181
- TRAF6 [cytosol]: symbol S_311; initial 0; levels 0-1. TNF receptor-associated factor 6, E3 ubiquitin protein ligase [Homo sapiens (human)] Uniport ID: Q9Y4K3
- IER3gene [cytosol]: symbol S_312; initial 0; levels 0-1. Uniprot ID: P46695
- MAP3K7IP1 [cytosol]: symbol S_313; initial 0; levels 0-1. Uniprot ID: Q15750
- FADD [cytosol]: symbol S_314; initial 0; levels 0-1. Fas (TNFRSF6)-associated via death domain [Homo sapiens(human)] Uniprot ID: Q13158
- IRF8 [cytosol]: symbol S_316; initial 0; levels 0-1. Uniprot ID: Q02556
- BAG4 [cytosol]: symbol S_317; initial 0; levels 0-1. Unprot ID: O95429
- IRF3 [cytosol]: symbol S_318; initial 0; levels 0-1. Unprot ID: Q14653
- DNA [cytosol]: symbol S_319; initial 0; levels 0-1. Deoxyribonucleic acid
- CCL5gene [cytosol]: symbol S_321; initial 0; levels 0-1. Uniprot ID: P13501

Logical rules
- ILIB_IL1R1 [cytosol]: level 1 if S_102 = 1 and S_11 = 1; otherwise 0
   inputs: IL1R1 [cytosol] (activates), ILIB [extracellular] (activates)
- ICAM1gene [cytosol]: level 1 if S_195 = 1; otherwise 0
   inputs: STAT1_STAT1nucleus_p2 [cytosol] (activates)
- FAF1 [cytosol]: level 1 if S_236 = 1; otherwise 0
   inputs: External_Activator [extracellular] (activates)
- CD40_CD40LG_TRAF3 [cytosol]: level 1 if S_226 = 1 and S_204 = 1; otherwise 0
   inputs: CD40_CD40LG [cytosol] (activates), TRAF3 [cytosol] (activates)
- CASP7nucleus [cytosol]: level 1 if S_119 = 1; otherwise 0
   inputs: CASP7cytoplasm [cytosol] (activates)
- NFKB2p100_RELB_Ub [cytosol]: level 1 if S_233 = 1 and S_130 = 1; otherwise 0
   inputs: NFKB2p100_RELBcytoplasm [cytosol] (activates), Ub [cytosol] (activates)
- TNF_TNFRSF1B [cytosol]: level 1 if S_262 = 1 and S_151 = 1; otherwise 0
   inputs: TNFRSF1B [cytosol] (activates), TNF [extracellular] (activates)
- IKBKG [cytosol]: level 1 if S_236 = 1; otherwise 0
   inputs: External_Activator [extracellular] (activates)
- APAF1 [cytosol]: level 1 if S_236 = 1; otherwise 0
   inputs: External_Activator [extracellular] (activates)
- HSPA1A [cytosol]: level 1 if S_236 = 1; otherwise 0
   inputs: External_Activator [extracellular] (activates)
- IL1R1 [cytosol]: level 1 if S_236 = 1; otherwise 0
   inputs: External_Activator [extracellular] (activates)
- EIF2AK2gene [cytosol]: level 1 if S_28 = 1 or S_116 = 1; otherwise 0
   inputs: IRF1_IRF1nucleus [cytosol] (activates), ISGF3nucleus [cytosol] (activates)
- CHUK [cytosol]: level 1 if S_236 = 1; otherwise 0
   inputs: External_Activator [extracellular] (activates)
- RIPK1gene [cytosol]: level 1 if S_265 = 1; otherwise 0
   inputs: IRF5_IRF5nucleus [cytosol] (activates)
- Inactivation_of_Protein_Synthesis [cytosol]: level 1 if S_250 = 1; otherwise 0
   inputs: EIF2S1 [cytosol] (activates)
- PTP [cytosol]: level 1 if S_236 = 1; otherwise 0
   inputs: External_Activator [extracellular] (activates)
- ENDOGnucleus [cytosol]: level 1 if S_177 = 1; otherwise 0
   inputs: ENDOGcytoplasm [cytosol] (activates)
- RELB [cytosol]: level 1 if S_236 = 1; otherwise 0
   inputs: External_Activator [extracellular] (activates)
- TNFRSF10A [cytosol]: level 1 if S_236 = 1; otherwise 0
   inputs: External_Activator [extracellular] (activates)
- STAT1 [cytosol]: level 1 if S_140 = 1; otherwise 0
   inputs: IFNGR [cytosol] (activates)
- PDCD8_HSPA1A [cytosol]: level 1 if S_110 = 1 and S_10 = 1; otherwise 0
   inputs: PDCD8cytoplasm [cytosol] (activates), HSPA1A [cytosol] (activates)
- TNF_TNFRSF1B_TRAF2 [cytosol]: level 1 if S_7 = 1 and S_280 = 1; otherwise 0
   inputs: TNF_TNFRSF1B [cytosol] (activates), TRAF2cytoplasm [cytosol] (activates)
- IRF7_IRF7cytoplasm [cytosol]: level 1 if S_128 = 1; otherwise 0
   inputs: IRF7 [cytosol] (activates)
- ILIB_IL1R1_MYD88_IRAK1_IRAK4 [cytosol]: level 1 if S_1 = 1 and S_261 = 1 and S_228 = 1 and S_69 = 1; otherwise 0
   inputs: IRAK1 [cytosol] (activates), MYD88 [cytosol] (activates), ILIB_IL1R1 [cytosol] (activates), IRAK4 [cytosol] (activates)
- OAS1gene [cytosol]: level 1 if S_28 = 1 or S_265 = 1 or S_316 = 1 or S_116 = 1; otherwise 0
   inputs: IRF1_IRF1nucleus [cytosol] (activates), ISGF3nucleus [cytosol] (activates), IRF8 [cytosol] (activates), IRF5_IRF5nucleus [cytosol] (activates)
- IRF2 [cytosol]: level 1 if S_52 = 1; otherwise 0
   inputs: IRF2_Activator [extracellular] (activates)
- ISGF3nucleus [cytosol]: level 1 if S_115 = 1; otherwise 0
   inputs: ISGF3cytoplasm [cytosol] (activates)
- TYK2 [cytosol]: level 1 if S_236 = 1; otherwise 0
   inputs: External_Activator [extracellular] (activates)
- TNF_TNFRSF1A_FADD_TRADD_TRAF2_RIPK1 [cytosol]: level 1 if S_254 = 1 and S_184 = 1 and S_280 = 1; otherwise 0
   inputs: TNF_TNFRSF1A_FADD_TRADD [cytosol] (activates), RIPK1 [cytosol] (activates), TRAF2cytoplasm [cytosol] (activates)
- HIST2H4gene [cytosol]: level 1 if S_116 = 1 or S_27 = 1; otherwise 0
   inputs: IRF1_IRF1nucleus [cytosol] (activates), IRF2 [cytosol] (activates)
- TNFSF13B_TNFRSF17 [cytosol]: level 1 if S_65 = 1 and S_213 = 1; otherwise 0
   inputs: TNFRSF17 [cytosol] (activates), TNFSF13B [extracellular] (activates)
- CFLAR [cytosol]: level 1 if S_236 = 1; otherwise 0
   inputs: External_Activator [extracellular] (activates)
- TNF_BAG4_TNFRSF1A [cytosol]: level 1 if S_262 = 1 and S_150 = 1; otherwise 0
   inputs: BAG4_TNFRSF1A [cytosol] (activates), TNF [extracellular] (activates)
- Apoptosis [cytosol]: level 1 if S_225 = 1 or S_64 = 1 or S_76 = 1 or S_15 = 1; otherwise 0
   inputs: DNA_Fragmentation [cytosol] (activates), Inactive_DNA_Repair [cytosol] (activates), Inactivation_of_Protein_Synthesis [cytosol] (activates), Cell_Shrinkage [cytosol] (activates)
- TLR9_MYD88_IRAK1_IRAK4 [cytosol]: level 1 if S_279 = 1 and S_261 = 1 and S_228 = 1 and S_69 = 1; otherwise 0
   inputs: TLR9_TLR9 [cytosol] (activates), IRAK1 [cytosol] (activates), MYD88 [cytosol] (activates), IRAK4 [cytosol] (activates)
- PMAIPgene [cytosol]: level 1 if S_265 = 1; otherwise 0
   inputs: IRF5_IRF5nucleus [cytosol] (activates)
- TLR1_TLR2 [cytosol]: level 1 if S_267 = 1; otherwise 0
   inputs: Triacyl_Lipopeptides [cytosol] (activates)
- PRKCZ [cytosol]: level 1 if S_236 = 1; otherwise 0
   inputs: External_Activator [extracellular] (activates)
- TLR2_TLR6_TOLLIP_MYD88_IRAK1_IRAK4_TRAF6 [cytosol]: level 1 if S_148 = 1 and S_311 = 1; otherwise 0
   inputs: TRAF6 [cytosol] (activates), TLR2_TLR6_TOLLIP_MYD88_IRAK1_IRAK4 [cytosol] (activates)
- IFNAR2 [cytosol]: level 1 if S_236 = 1; otherwise 0
   inputs: External_Activator [extracellular] (activates)
- IRF3_IRF3nucleus [cytosol]: level 1 if S_290 = 1; otherwise 0
   inputs: IRF3_IRF3cytoplasm [cytosol] (activates)
- CXCL9gene [cytosol]: level 1 if S_195 = 1; otherwise 0
   inputs: STAT1_STAT1nucleus_p2 [cytosol] (activates)
- STAT1gene [cytosol]: level 1 if S_116 = 1; otherwise 0
   inputs: IRF1_IRF1nucleus [cytosol] (activates)
- BAK1gene [cytosol]: level 1 if S_265 = 1; otherwise 0
   inputs: IRF5_IRF5nucleus [cytosol] (activates)
- TICAM2 [cytosol]: level 1 if S_236 = 1; otherwise 0
   inputs: External_Activator [extracellular] (activates)
- IFNAgene [cytosol]: level 1 if S_265 = 1 or S_87 = 1 or S_297 = 1 or S_216 = 1 or S_116 = 1 or S_43 = 1 or S_289 = 1 or S_28 = 1; otherwise 0
   inputs: IRF3_IRF7nucleus [cytosol] (activates), IRF3_IRF3nucleus [cytosol] (activates), IRF3_IRF5nucleus [cytosol] (activates), IRF1_IRF1nucleus [cytosol] (activates), STAT1_STAT1_IRF9nucleus [cytosol] (activates), IRF2 [cytosol] (inhibits), ISGF3nucleus [cytosol] (activates), IRF5_IRF5nucleus [cytosol] (activates), IRF7_IRF7nucleus [cytosol] (activates)
- G1P3gene [cytosol]: level 1 if S_316 = 1; otherwise 0
   inputs: IRF8 [cytosol] (activates)
- RELAp65_NFKB1p50cytoplasm [cytosol]: level 1 if S_198 = 1 and (S_121 = 1 or S_13 = 1 or S_147 = 1 or S_255 = 1 or S_295 = 1 or S_40 = 1); otherwise 0
   inputs: TBK1 [cytosol] (activates), CHUK [cytosol] (activates), IKBKB [cytosol] (activates), NFKBIA_RELAp65_NFKB1p50 [cytosol] (activates), MAP3K7 [cytosol] (activates), RPS6KA5 [cytosol] (activates), PRKCZ [cytosol] (activates)
- CASP6nucleus [cytosol]: level 1 if S_152 = 1; otherwise 0
   inputs: CASP6cytoplasm [cytosol] (activates)
- TLR3_TICAM1_TICAM2_TBK1 [cytosol]: level 1 if S_303 = 1 and S_121 = 1; otherwise 0
   inputs: TBK1 [cytosol] (activates), TLR3_TICAM1_TICAM2 [cytosol] (activates)
- PDCD8nucleus [cytosol]: level 1 if S_110 = 1; otherwise 0
   inputs: PDCD8cytoplasm [cytosol] (activates)
- ProCASP8 [cytosol]: level 1 if S_236 = 1; otherwise 0
   inputs: External_Activator [extracellular] (activates)
- TLR9_MYD88_IRAK1_IRAK4_TRAF6 [cytosol]: level 1 if S_37 = 1 and S_311 = 1; otherwise 0
   inputs: TLR9_MYD88_IRAK1_IRAK4 [cytosol] (activates), TRAF6 [cytosol] (activates)
- NFKB2p52_RELBnucleus [cytosol]: level 1 if S_300 = 1; otherwise 0
   inputs: NFKB2p52_RELBcytoplasm [cytosol] (activates)
- TLR1_TLR2_TIRAP_MYD88_IRAK2_IRAK1_IRAK4_TRAF6 [cytosol]: level 1 if S_88 = 1 and S_311 = 1; otherwise 0
   inputs: TRAF6 [cytosol] (activates), TLR1_TLR2_TIRAP_MYD88_IRAK2_IRAK1_IRAK4 [cytosol] (activates)
- IRF5_IRF5cytoplasm [cytosol]: level 1 if S_239 = 1; otherwise 0
   inputs: IRF5 [cytosol] (activates)
- GAS2 [cytosol]: level 1 if S_236 = 1; otherwise 0
   inputs: External_Activator [extracellular] (activates)
- TIRAP [cytosol]: level 1 if S_236 = 1; otherwise 0
   inputs: External_Activator [extracellular] (activates)
- CASP9 [cytosol]: level 1 if S_196 = 1; otherwise 0
   inputs: CASP6_Activator [extracellular] (activates)
- BCL3_NFKB2p52_NFKB2p52 [cytosol]: level 1 if S_244 = 1 and S_141 = 1; otherwise 0
   inputs: NFKB2p52_NFKB2p52nucleus [cytosol] (activates), BCL3 [cytosol] (activates)
- Inactive_DNA_Repair [cytosol]: level 1 if S_212 = 1; otherwise 0
   inputs: IPARP [cytosol] (activates)
- TLR9_MYD88_TRAF6 [cytosol]: level 1 if S_56 = 1; otherwise 0
   inputs: TLR9_MYD88_IRAK1_IRAK4_TRAF6 [cytosol] (activates)
- IRF5_IRF7cytoplasm [cytosol]: level 1 if S_239 = 1; otherwise 0
   inputs: IRF5 [cytosol] (activates)
- IRAK4 [cytosol]: level 1 if S_236 = 1; otherwise 0
   inputs: External_Activator [extracellular] (activates)
- BCL2L1gene [cytosol]: level 1 if S_200 = 1; otherwise 0
   inputs: RELAp65_NFBK1p50nucleus [cytosol] (activates)
- LPS [cytosol]: level 1 if S_36 = 1; otherwise 0
   inputs: Bacteria [extracellular] (activates)
- BCL2 [cytosol]: level 1 if S_320 = 1; otherwise 0
   inputs: Mitochondrial_Activator [extracellular] (activates)
- CASP10 [cytosol]: level 1 if S_237 = 1 and S_254 = 1; otherwise 0
   inputs: ProCASP10 [cytosol] (activates), TNF_TNFRSF1A_FADD_TRADD [cytosol] (activates)
- EIF2AK2cytoplasm [cytosol]: level 1 if S_108 = 1; otherwise 0
   inputs: dsRNA [cytosol] (activates)
- LMNA [cytosol]: level 1 if S_236 = 1; otherwise 0
   inputs: External_Activator [extracellular] (activates)
- Cell_Shrinkage [cytosol]: level 1 if S_104 = 1 or S_117 = 1; otherwise 0
   inputs: cLMNA [cytosol] (activates), cGAS2 [cytosol] (activates)
- TLR6 [cytosol]: level 1 if S_236 = 1; otherwise 0
   inputs: External_Activator [extracellular] (activates)
- Flagellin [cytosol]: level 1 if S_36 = 1; otherwise 0
   inputs: Bacteria [extracellular] (activates)
- IL12Bgene [cytosol]: level 1 if S_116 = 1; otherwise 0
   inputs: IRF1_IRF1nucleus [cytosol] (activates)
- tBID [cytosol]: level 1 if S_187 = 1 and (S_222 = 1 or S_186 = 1); otherwise 0
   inputs: CASP8 [cytosol] (activates), BID [cytosol] (activates), CASP2 [cytosol] (activates)
- IKBKE_TBK1 [cytosol]: level 1 if S_153 = 1 and S_272 = 1 and S_121 = 1; otherwise 0
   inputs: IKBKE [cytosol] (activates), TBK1 [cytosol] (activates), TLR4_TICAM1_TICAM2 [cytosol] (activates)
- CHUK_CHUK [cytosol]: level 1 if S_13 = 1 and S_301 = 1; otherwise 0
   inputs: CHUK [cytosol] (activates), MAP3K14 [cytosol] (activates)
- STAT1_STAT1_IRF9cytoplasm [cytosol]: level 1 if S_20 = 1 and S_256 = 1; otherwise 0
   inputs: IRF9 [cytosol] (activates), STAT1 [cytosol] (activates)
- Apoptosome [cytosol]: level 1 if S_302 = 1 and S_62 = 1; otherwise 0
   inputs: APAF1_CYCS [cytosol] (activates), CASP9 [cytosol] (activates)
- PRKCD [cytosol]: level 1 if S_236 = 1; otherwise 0
   inputs: External_Activator [extracellular] (activates)
- TLR3_TICAM1_TICAM2_TRAF6 [cytosol]: level 1 if S_303 = 1 and S_311 = 1; otherwise 0
   inputs: TLR3_TICAM1_TICAM2 [cytosol] (activates), TRAF6 [cytosol] (activates)
- IRF7_IRF7nucleus [cytosol]: level 1 if S_24 = 1; otherwise 0
   inputs: IRF7_IRF7cytoplasm [cytosol] (activates)
- TLR1_TLR2_TIRAP_MYD88_IRAK2_IRAK1_IRAK4 [cytosol]: level 1 if S_39 = 1 and S_203 = 1 and S_61 = 1 and S_261 = 1 and S_228 = 1 and S_69 = 1; otherwise 0
   inputs: TLR1_TLR2 [cytosol] (activates), IRAK2 [cytosol] (activates), TIRAP [cytosol] (activates), IRAK1 [cytosol] (activates), MYD88 [cytosol] (activates), IRAK4 [cytosol] (activates)
- ProCASP6 [cytosol]: level 1 if S_196 = 1; otherwise 0
   inputs: CASP6_Activator [extracellular] (activates)
- TLR5_TLR5 [cytosol]: level 1 if S_155 = 1 and S_78 = 1; otherwise 0
   inputs: TLR5 [cytosol] (activates), Flagellin [cytosol] (activates)
- NOS2Agene [cytosol]: level 1 if S_236 = 1; otherwise 0
   inputs: External_Activator [extracellular] (activates), IRF2 [cytosol] (inhibits)
- MAP3K7IP1_MAP3K7IP2_MAP3K7 [cytosol]: level 1 if S_247 = 1 and S_313 = 1 and S_107 = 1 and S_255 = 1 or S_118 = 1 and S_313 = 1 and S_107 = 1 and S_255 = 1 or S_86 = 1 and S_313 = 1 and S_107 = 1 and S_255 = 1 or S_56 = 1 and S_313 = 1 and S_107 = 1 and S_255 = 1 or S_41 = 1 and S_313 = 1 and S_107 = 1 and S_255 = 1 or S_285 = 1 and S_313 = 1 and S_107 = 1 and S_255 = 1 or S_58 = 1 and S_313 = 1 and S_107 = 1 and S_255 = 1; otherwise 0
   inputs: TLR1_TLR2_TIRAP_MYD88_IRAK2_IRAK1_IRAK4_TRAF6 [cytosol] (activates), TLR9_MYD88_IRAK1_IRAK4_TRAF6 [cytosol] (activates), MAP3K7IP1 [cytosol] (activates), TLR3_TICAM1_TICAM2_TRAF6 [cytosol] (activates), TLR7_MYD88_IRAK1_IRAK4_TRAF6 [cytosol] (activates), MAP3K7IP2 [cytosol] (activates), TLR2_TLR6_TOLLIP_MYD88_IRAK1_IRAK4_TRAF6 [cytosol] (activates), TLR5_MYD88_IRAK1_IRAK4_TRAF6 [cytosol] (activates), MAP3K7 [cytosol] (activates), ILIB_IL1R1_MYD88_IRAK1_IRAK4_TRAF6 [cytosol] (activates)
- TICAM1 [cytosol]: level 1 if S_236 = 1; otherwise 0
   inputs: External_Activator [extracellular] (activates)
- Viral_Bacterial_CpG [cytosol]: level 1 if S_66 = 1 or S_36 = 1; otherwise 0
   inputs: Bacteria [extracellular] (activates), Virus [extracellular] (activates)
- BCL2A1 [cytosol]: level 1 if S_200 = 1; otherwise 0
   inputs: RELAp65_NFBK1p50nucleus [cytosol] (activates)
- ProCASP2 [cytosol]: level 1 if S_236 = 1; otherwise 0
   inputs: External_Activator [extracellular] (activates)
- TLR2_TLR6 [cytosol]: level 1 if S_176 = 1 and S_77 = 1 and S_291 = 1; otherwise 0
   inputs: TLR6 [cytosol] (activates), Diacyl_Lipopeptides [cytosol] (activates), TLR2 [cytosol] (activates)
- JAK1 [cytosol]: level 1 if S_236 = 1; otherwise 0
   inputs: External_Activator [extracellular] (activates)
- ProCASP1 [cytosol]: level 1 if S_236 = 1; otherwise 0
   inputs: External_Activator [extracellular] (activates)
- Proteasome [cytosol]: level 1 if S_236 = 1; otherwise 0
   inputs: External_Activator [extracellular] (activates)
- STAT1_STAT1cytoplasm [cytosol]: level 1 if S_20 = 1 and S_85 = 1; otherwise 0
   inputs: PRKCD [cytosol] (activates), STAT1 [cytosol] (activates)
- cGAS2 [cytosol]: level 1 if S_60 = 1 and S_296 = 1; otherwise 0
   inputs: GAS2 [cytosol] (activates), CASP3nucleus [cytosol] (activates)
- RIPK3 [cytosol]: level 1 if S_236 = 1; otherwise 0
   inputs: External_Activator [extracellular] (activates)
- TLR3_TICAM1_TICAM2_RIPK1_RIPK3 [cytosol]: level 1 if S_214 = 1 and S_105 = 1; otherwise 0
   inputs: TLR3_TICAM1_TICAM2_RIPK1 [cytosol] (activates), RIPK3 [cytosol] (activates)
- MAP3K7IP2 [cytosol]: level 1 if S_236 = 1; otherwise 0
   inputs: External_Activator [extracellular] (activates)
- dsRNA [cytosol]: level 1 if S_66 = 1; otherwise 0
   inputs: Virus [extracellular] (activates)
- NFKB2p52_NFKB2p52cytoplasm [cytosol]: level 1 if S_253 = 1 and S_101 = 1; otherwise 0
   inputs: Proteasome [cytosol] (activates), NFKB2p100_NFKB2p100_Ub [cytosol] (activates)
- PDCD8cytoplasm [cytosol]: level 1 if S_80 = 1 and S_259 = 1; otherwise 0
   inputs: tBID [cytosol] (activates), PDCD8mitochondria [cytosol] (activates)
- BBC3gene [cytosol]: level 1 if S_123 = 1; otherwise 0
   inputs: TP53nucleus [cytosol] (activates)
- PLSCR1gene [cytosol]: level 1 if S_265 = 1; otherwise 0
   inputs: IRF5_IRF5nucleus [cytosol] (activates)
- BCL2A1gene [cytosol]: level 1 if S_200 = 1; otherwise 0
   inputs: RELAp65_NFBK1p50nucleus [cytosol] (activates)
- GBP1gene [cytosol]: level 1 if S_27 = 1 or S_116 = 1; otherwise 0
   inputs: IRF1_IRF1nucleus [cytosol] (activates), IRF2 [cytosol] (activates)
- ISGF3cytoplasm [cytosol]: level 1 if S_193 = 1 and S_256 = 1; otherwise 0
   inputs: IRF9 [cytosol] (activates), STAT1_STAT2 [cytosol] (activates)
- IRF1_IRF1nucleus [cytosol]: level 1 if S_181 = 1; otherwise 0
   inputs: IRF1_IRF1cytoplasm [cytosol] (activates)
- cLMNA [cytosol]: level 1 if S_75 = 1 and S_51 = 1; otherwise 0
   inputs: CASP6nucleus [cytosol] (activates), LMNA [cytosol] (activates)
- TLR7_MYD88_IRAK1_IRAK4_TRAF6 [cytosol]: level 1 if S_281 = 1 and S_311 = 1; otherwise 0
   inputs: TRAF6 [cytosol] (activates), TLR7_MYD88_IRAK1_IRAK4 [cytosol] (activates)
- CASP7cytoplasm [cytosol]: level 1 if S_194 = 1 and (S_222 = 1 or S_84 = 1 or S_73 = 1); otherwise 0
   inputs: CASP8 [cytosol] (activates), ProCASP7 [cytosol] (activates), BIRC4cytoplasm [cytosol] (inhibits), Apoptosome [cytosol] (activates), CASP10 [cytosol] (activates)
- CYBBgene [cytosol]: level 1 if S_316 = 1 and S_210 = 1; otherwise 0
   inputs: SPI1 [cytosol] (activates), IRF8 [cytosol] (activates)
- TBK1 [cytosol]: level 1 if S_236 = 1; otherwise 0
   inputs: External_Activator [extracellular] (activates)
- TNFRSF10B [cytosol]: level 1 if S_236 = 1; otherwise 0
   inputs: External_Activator [extracellular] (activates)
- TP53nucleus [cytosol]: level 1 if S_167 = 1; otherwise 0
   inputs: TP53cytoplasm [cytosol] (activates)
- G1P2gene [cytosol]: level 1 if S_28 = 1 or S_27 = 1 and S_210 = 1 and S_227 = 1 and S_316 = 1 or S_161 = 1 and (S_289 = 1 or S_43 = 1) or S_116 = 1 and S_210 = 1 and S_227 = 1 and S_316 = 1; otherwise 0
   inputs: IRF3_IRF7nucleus [cytosol] (activates), IRF3_IRF3nucleus [cytosol] (activates), IRF1_IRF1nucleus [cytosol] (activates), SPI1 [cytosol] (activates), IRF2 [cytosol] (activates), IRF4 [cytosol] (activates), ISGF3nucleus [cytosol] (activates), CBP [cytosol] (activates), IRF8 [cytosol] (activates)
- TNF_TNFRSF1A [cytosol]: level 1 if S_34 = 1; otherwise 0
   inputs: TNF_BAG4_TNFRSF1A [cytosol] (activates)
- JAK2 [cytosol]: level 1 if S_236 = 1; otherwise 0
   inputs: External_Activator [extracellular] (activates)
- FASLG_FAS_FADD_FAF1_DAXX_CFLAR [cytosol]: level 1 if S_230 = 1 and S_33 = 1; otherwise 0
   inputs: FASLG_FAS_FADD_FAF1_DAXX [cytosol] (activates), CFLAR [cytosol] (activates)
- IRF7 [cytosol]: level 1 if S_81 = 1; otherwise 0
   inputs: IKBKE_TBK1 [cytosol] (activates)
- APAF1gene [cytosol]: level 1 if S_123 = 1; otherwise 0
   inputs: TP53nucleus [cytosol] (activates)
- Ub [cytosol]: level 1 if S_236 = 1; otherwise 0
   inputs: External_Activator [extracellular] (activates)